# hsa-miR-564

Organism: Homo sapiens
Source: DIANA-TarBase

Experimentally supported targets (48):
SEC24C, PLXNB2, MYO1D, EML1, AP2S1, WNT5A, CEBPD, AMOTL2, YAP1, CALM3, ARID1B, FOS, FLII, SP3, PABPC1, NHP2, PDGFC, NEDD4, CAPNS1, ZFHX4, NCOA2, GNAS, MMP2, RPS6, EBF3,
ANGPTL2, CD2AP, RGMB, TLN1, NSD2, GAS6, CHAC1, CLTA, TSC22D2, EIF4G1, TEAD1, COG8, EIF2B5, VCPIP1, RAP2B, HMGA1, EGFR, AAR2, YWHAE, TPP1, DRAM1, ATP6V0E1, ENSG00000255103
